Organism: Homo sapiens

Regulation collected from pathway and interaction resources:
GAD1+SLC32A1 complex acts on [this complex] [CellChatDB, CellPhoneDB; PMID 23038269, 34417930]
GAD1+SLC6A1 complex acts on [this complex] [CellChatDB, CellPhoneDB; PMID 23038269, 34417930]
GAD1+SLC6A11 complex acts on [this complex] [CellChatDB, CellPhoneDB; PMID 23038269, 34417930]
GAD1+SLC6A12 complex acts on [this complex] [CellChatDB, CellPhoneDB; PMID 23038269, 34417930]
GAD1+SLC6A13 complex acts on [this complex] [CellChatDB, CellPhoneDB; PMID 23038269, 34417930]
GAD1+SLC6A6 complex acts on [this complex] [CellChatDB, CellPhoneDB; PMID 23038269, 34417930]
GAD1+SLC6A8 complex acts on [this complex] [CellChatDB, CellPhoneDB; PMID 23038269, 34417930]
GAD2+SLC32A1 complex acts on [this complex] [CellChatDB, CellPhoneDB; PMID 23038269, 34417930]
GAD2+SLC6A1 complex acts on [this complex] [CellChatDB, CellPhoneDB; PMID 23038269, 34417930]
GAD2+SLC6A11 complex acts on [this complex] [CellChatDB, CellPhoneDB; PMID 23038269, 34417930]
GAD2+SLC6A12 complex acts on [this complex] [CellChatDB, CellPhoneDB; PMID 23038269, 34417930]
GAD2+SLC6A13 complex acts on [this complex] [CellChatDB, CellPhoneDB; PMID 23038269, 34417930]
GAD2+SLC6A6 complex acts on [this complex] [CellChatDB, CellPhoneDB; PMID 23038269, 34417930]
GAD2+SLC6A8 complex acts on [this complex] [CellChatDB, CellPhoneDB; PMID 23038269, 34417930]

Intercellular roles and location: cell surface, intracellular, ion channel, plasma membrane, receptor, transmembrane, transporter

Target: GABRA1+GABRB2+GABRG2
Identifier: complex of P14867_P18507_P47870